MNXR122312: reaction in the MetaNetX namespace

Reaction: dichlorocarbene (MNXM1107420) + H2O (WATER) = 2 H(+) (MNXM1) + CO (MNXM726637) + 2 chloride (MNXM735978)
Mass and charge balanced.

The same reaction in each source database:
- MetaCyc RXN-8407: dichlorocarbene + H2O => 2 H+ + carbon monoxide + 2 chloride
